Reaction: 1,2-Diacyl-sn-glycerol(18:1(9Z)/16:2(9Z,12Z)) (MNXM1091542) + Digalactosyl-diacylglycerol(n-C16 1) (MNXM147087) = 1,2-Diacyl-3-O-galactosyl-sn-glycerol(18:1(9Z)/16:2(9Z,12Z)) (MNXM1093374) + 1,2-Diacyl-3-beta-D-galactosyl-sn-glycerol (n-C16 1) (MNXM146469)
Not balanced or not checked.

The same reaction in each source database:
- BiGG: Digalactosyl-diacylglycerol(n-C16 1) + 1,2-Diacyl-sn-glycerol(18:1(9Z)/16:2(9Z,12Z)) = 1,2-Diacyl-3-beta-D-galactosyl-sn-glycerol (n-C16 1) + 1,2-Diacyl-3-O-galactosyl-sn-glycerol(18:1(9Z)/16:2(9Z,12Z))

Names: Galactolipid galactosyltransferase(16:1(9Z)/16:1(9Z))

Source identifiers: BiGG GGGT_HDE_HDE_11_h
MetaNetX MNXR157643
